Pathway figure: Application of Corynebacterium glutamicum engineering display system in three generations of biorefinery
Paper: Application of Corynebacterium glutamicum engineering display system in three generations of biorefinery. Kerui Lin, et al. Microb Cell Fact. 2022;21:14. PMC8796525, F2

Caption: Utilization of three generations of biorefinery materials based on the surface display system of C. glutamicum, including surface display, transporters, and metabolic reactions. Overview of the surface display, transporters, and metabolic reactions in C. glutamicum for uptake and conversion of three generations of biorefinery materials. Black represents the endogenous reaction of C. glutamicum, and * represents foreign proteins expressed by heterologous genes. Purple indicates the utilization path of the first-generation of biorefinery, blue indicates the utilization path of the second-generation of biorefinery, and orange indicates the possible utilization path of the third-generation of biorefinery. The solid line represents direct reactions, and the dashed line represents indirect reactions. Enzymes of the Cre pathway: CreHI, CreJEF, CreG, CreC, and CreD; enzymes of the Paa pathway: PaaK, PaaABCDE, PaaG, PaaZ, PaaG/J, PaaF, PaaH, and PaaJ; amino acid transporter: LyaE for L-lysine, L-arginine, L-citrulline; CgmA for L-arginine; YggB: L-glutamate; ThrE for L-threonine, L-serine; BrnEF: L-valine, L-leucine, L-isoleucine, L-methionine. Glc glucose, Glc6P glucose-6-phosphate, Fru6P frucose-6-phosphate, Xyl xylose, Ara, arabinose, CelE endoglucanase E, BglA β-glucosidase A, Msc mechanosensitive channel, Glc1P, glucose-1-phosphate, F6P fructose-6-phosphate, PYR pyruvate, Gluc6P,gluconate-6-phosphate, Glc6P gluconate-1-phosphate, Man, mannose, Man6P mannose-6-phosphate, Ara arabinose, AraA arabinose isomerase, AraB ribulokinase, AraD ribulose 5-phosphate 4-epimerase, Ru ribulose, L-Ru5P L-ribulose-5-phosphate, D-Ru5P D-ribulose-5-phosphate, PEP phosphoenolpyruvate, DHAP 1,3-dihydroxyacetone phosphate, and PCA protocatechuate. PTS phosphoenolpyruvate phosphotransferase, Xylu5P xylulose-5-phosphate, D-Ribo5P ribose-5-phosphate, Xyl xylose, XylA xylose isomerase, XylB xylulokinase, Xu xylulose, PP pathway, pentose phosphate pathway, TCA tricarboxylic acid cycle, Vdh putative vanillin dehydrogenase gene, vanAB genes encoding subunits A and B of vanillate demethylase, PAA phenylacetic acid, Fcs feruloyl-CoA synthetase, Ech enoyl-CoA hydratase/aldolase, PobA 4-hydroxybenzoate 3-hydroxylase (NCgl1032), CatA catechol 1,2-dioxygenase (NCgl2319), BenABC benzoate dioxygenase complex, encoded putatively by NCgl2320, NCgl2321, and NCgl2322, benD 2-hydro-1,2dihydroxybenzoate dehydrogenase (putatively encoded by NCgl2323), MucK a native MFS transporter known to import muconate in ADP1 (from Acinetobacter baylyi), DCD 1,2-dihydroxy-3,5-cyclo-hexadiene-1,4-dicarboxylate
